NPM2 (Homo sapiens): relations recorded in Comparative Toxicogenomics Database
Gene-to-gene relations here were derived automatically, often by joining two papers through a shared chemical. They need not mean that one gene acts on the other.

NPM2 has its expression controlled by TGFB1 [PMID 30165855].
NPM2 is affected by 17beta-estradiol [PMID 30165855, 31614463]; 2,3,7,8-tetrachlorodibenzodioxine [PMID 20106945, 21632981]; 2-palmitoylglycerol [PMID 37199045]; 5-aza-2'-deoxycytidine [PMID 18055864]; Arsenic [PMID 36861143]; CGP 52608 [PMID 28238834]; benzo[a]pyrene [PMID 22316170, 27901495]; benzo[e]pyrene [PMID 30157460]; bisphenol A [PMID 36232920]; caffeine [PMID 35688186]; copper(II) sulfate [PMID 19549813]; methapyrilene [PMID 30157460]; valproic acid [PMID 25979313, 29154799].
NPM2 is in a complex with RORA.